NPLC 0393
Mus musculus, Comparative Toxicogenomics Database, MeSH C559056

Interactions in context:
- NPLC 0393 inhibits the reaction [Carbon Tetrachloride results in increased expression of ACTA2 protein] (PMID 21151953)
- NPLC 0393 inhibits the reaction [Carbon Tetrachloride results in increased expression of COL1A1 mRNA] (PMID 21151953)
